Organism: Homo sapiens

Complexes listed under this subunit:
[this subunit] RNA-binding homodimer: [this subunit] x2 [ComplexPortal, PDB; PMID 22416126, 14755292, 35886974; PDB:5ifn, PDB:5IFN]

Subunit: PSPC1